Organism: Claviceps purpurea (Ergot fungus) (Sphacelia segetum)

Member: Cytochrome P450 monooxygenase cloA, gene cloA, UniProt Q2PBY6, EC 1.-.-.-
  Cofactors: heme
  Location: Membrane; Single-pass membrane protein
  Function: Cytochrome P450 monooxygenase; part of the gene cluster that mediates the biosynthesis of fungal ergot alkaloid (PubMed:10071219, PubMed:14700635, PubMed:14732265, PubMed:15904941, PubMed:17308187, PubMed:17720822). DmaW catalyzes the first step of ergot alkaloid biosynthesis by condensing dimethylallyl diphosphate (DMAP) and tryptophan to form 4-dimethylallyl-L-tryptophan (PubMed:14732265). The second step is catalyzed by the methyltransferase easF that methylates 4-dimethylallyl-L-tryptophan in the presence of S-adenosyl-L-methionine, resulting in the formation of 4-dimethylallyl-L-abrine (By similarity). The catalase easC and the FAD-dependent oxidoreductase easE then transform 4-dimethylallyl-L-abrine to chanoclavine-I which is further oxidized by easD in the presence of NAD(+), resulting in the formation of chanoclavine-I aldehyde (PubMed:20118373, PubMed:21409592). Agroclavine dehydrogenase easG then mediates the conversion of chanoclavine-I aldehyde to agroclavine via a non-enzymatic adduct reaction: the substrate is an iminium intermediate that is formed spontaneously from chanoclavine-I aldehyde in the presence of glutathione (PubMed:20735127, PubMed:21494745). The presence of easA is not required to complete this reaction (PubMed:21494745). Further conversion of agroclavine to paspalic acid is a two-step process involving oxidation of agroclavine to elymoclavine and of elymoclavine to paspalic acid, the second step being performed by the elymoclavine oxidase cloA (PubMed:16538694, PubMed:17720822). Paspalic acid is then further converted to D-lysergic acid (PubMed:15904941). Ergopeptines are assembled from D-lysergic acid and three different amino acids by the D-lysergyl-peptide-synthetases composed each of a monomudular and a trimodular nonribosomal peptide synthetase subunit (PubMed:14700635, PubMed:15904941). LpsB and lpsC encode the monomodular subunits responsible for D-lysergic acid activation and incorporation into the ergopeptine backbone (PubMed:14700635). LpsA1 and A2 subunits encode the trimodular nonribosomal peptide synthetase assembling the tripeptide portion of ergopeptines (PubMed:14700635). LpsA1 is responsible for formation of the major ergopeptine, ergotamine, and lpsA2 for alpha-ergocryptine, the minor ergopeptine of the total alkaloid mixture elaborated by C.purpurea (PubMed:17560817, PubMed:19139103). D-lysergyl-tripeptides are assembled by the nonribosomal peptide synthetases and released as N-(D-lysergyl-aminoacyl)-lactams (PubMed:24361048). Cyclolization of the D-lysergyl-tripeptides is performed by the Fe(2+)/2-ketoglutarate-dependent dioxygenase easH which introduces a hydroxyl group into N-(D-lysergyl-aminoacyl)-lactam at alpha-C of the aminoacyl residue followed by spontaneous condensation with the terminal lactam carbonyl group (PubMed:24361048).
  Evidence for the pathway: experimental (PMID:16538694)
Member: Tryptophan dimethylallyltransferase 1, gene dmaW, UniProt P0CT20, EC 2.5.1.34
  dimethylallyl diphosphate + L-tryptophan = 4-(3-methylbut-2-enyl)-L-tryptophan + diphosphate [RHEA:14173] PMID:14732265
  Function: Tryptophan dimethylallyltransferase; part of the gene cluster that mediates the biosynthesis of fungal ergot alkaloid (PubMed:10071219, PubMed:14700635, PubMed:14732265, PubMed:15904941, PubMed:17308187, PubMed:17720822). DmaW catalyzes the first step of ergot alkaloid biosynthesis by condensing dimethylallyl diphosphate (DMAP) and tryptophan to form 4-dimethylallyl-L-tryptophan (PubMed:14732265). The second step is catalyzed by the methyltransferase easF that methylates 4-dimethylallyl-L-tryptophan in the presence of S-adenosyl-L-methionine, resulting in the formation of 4-dimethylallyl-L-abrine (By similarity). The catalase easC and the FAD-dependent oxidoreductase easE then transform 4-dimethylallyl-L-abrine to chanoclavine-I which is further oxidized by easD in the presence of NAD(+), resulting in the formation of chanoclavine-I aldehyde (PubMed:20118373, PubMed:21409592). Agroclavine dehydrogenase easG then mediates the conversion of chanoclavine-I aldehyde to agroclavine via a non-enzymatic adduct reaction: the substrate is an iminium intermediate that is formed spontaneously from chanoclavine-I aldehyde in the presence of glutathione (PubMed:20735127, PubMed:21494745). The presence of easA is not required to complete this reaction (PubMed:21494745). Further conversion of agroclavine to paspalic acid is a two-step process involving oxidation of agroclavine to elymoclavine and of elymoclavine to paspalic acid, the second step being performed by the elymoclavine oxidase cloA (PubMed:16538694, PubMed:17720822). Paspalic acid is then further converted to D-lysergic acid (PubMed:15904941). Ergopeptines are assembled from D-lysergic acid and three different amino acids by the D-lysergyl-peptide-synthetases composed each of a monomudular and a trimodular nonribosomal peptide synthetase subunit (PubMed:14700635, PubMed:15904941). LpsB and lpsC encode the monomodular subunits responsible for D-lysergic acid activation and incorporation into the ergopeptine backbone (PubMed:14700635). LpsA1 and A2 subunits encode the trimodular nonribosomal peptide synthetase assembling the tripeptide portion of ergopeptines (PubMed:14700635). LpsA1 is responsible for formation of the major ergopeptine, ergotamine, and lpsA2 for alpha-ergocryptine, the minor ergopeptine of the total alkaloid mixture elaborated by C.purpurea (PubMed:17560817, PubMed:19139103). D-lysergyl-tripeptides are assembled by the nonribosomal peptide synthetases and released as N-(D-lysergyl-aminoacyl)-lactams (PubMed:24361048). Cyclolization of the D-lysergyl-tripeptides is performed by the Fe(2+)/2-ketoglutarate-dependent dioxygenase easH which introduces a hydroxyl group into N-(D-lysergyl-aminoacyl)-lactam at alpha-C of the aminoacyl residue followed by spontaneous condensation with the terminal lactam carbonyl group (PubMed:24361048).
  Evidence for the pathway: experimental (PMID:14732265)
Member: Catalase easC, gene easC, UniProt Q6ZXC2, EC 1.11.-.-
  Cofactors: heme
  Function: Catalase; part of the gene cluster that mediates the biosynthesis of fungal ergot alkaloid (PubMed:14700635, PubMed:14732265, PubMed:15904941, PubMed:17308187, PubMed:17720822). DmaW catalyzes the first step of ergot alkaloid biosynthesis by condensing dimethylallyl diphosphate (DMAP) and tryptophan to form 4-dimethylallyl-L-tryptophan (PubMed:14732265). The second step is catalyzed by the methyltransferase easF that methylates 4-dimethylallyl-L-tryptophan in the presence of S-adenosyl-L-methionine, resulting in the formation of 4-dimethylallyl-L-abrine (By similarity). The catalase easC and the FAD-dependent oxidoreductase easE then transform 4-dimethylallyl-L-abrine to chanoclavine-I which is further oxidized by easD in the presence of NAD(+), resulting in the formation of chanoclavine-I aldehyde (PubMed:20118373, PubMed:21409592). Agroclavine dehydrogenase easG then mediates the conversion of chanoclavine-I aldehyde to agroclavine via a non-enzymatic adduct reaction: the substrate is an iminium intermediate that is formed spontaneously from chanoclavine-I aldehyde in the presence of glutathione (PubMed:20735127, PubMed:21494745). The presence of easA is not required to complete this reaction (PubMed:21494745). Further conversion of agroclavine to paspalic acid is a two-step process involving oxidation of agroclavine to elymoclavine and of elymoclavine to paspalic acid, the second step being performed by the elymoclavine oxidase cloA (PubMed:16538694, PubMed:17720822). Paspalic acid is then further converted to D-lysergic acid (PubMed:15904941). Ergopeptines are assembled from D-lysergic acid and three different amino acids by the D-lysergyl-peptide-synthetases composed each of a monomudular and a trimodular nonribosomal peptide synthetase subunit (PubMed:14700635, PubMed:15904941). LpsB and lpsC encode the monomodular subunits responsible for D-lysergic acid activation and incorporation into the ergopeptine backbone (PubMed:14700635). LpsA1 and A2 subunits encode the trimodular nonribosomal peptide synthetase assembling the tripeptide portion of ergopeptines (PubMed:14700635). LpsA1 is responsible for formation of the major ergopeptine, ergotamine, and lpsA2 for alpha-ergocryptine, the minor ergopeptine of the total alkaloid mixture elaborated by C.purpurea (PubMed:17560817, PubMed:19139103). D-lysergyl-tripeptides are assembled by the nonribosomal peptide synthetases and released as N-(D-lysergyl-aminoacyl)-lactams (PubMed:24361048). Cyclolization of the D-lysergyl-tripeptides is performed by the Fe(2+)/2-ketoglutarate-dependent dioxygenase easH which introduces a hydroxyl group into N-(D-lysergyl-aminoacyl)-lactam at alpha-C of the aminoacyl residue followed by spontaneous condensation with the terminal lactam carbonyl group (PubMed:24361048).
  Evidence for the pathway: curator inference (PMID:15904941)
Member: Chanoclavine-I dehydrogenase easD, gene easD, UniProt O94207, EC 1.1.1.332
  chanoclavine-I + NAD(+) = chanoclavine-I aldehyde + NADH + H(+) [RHEA:33891]
  Evidence for the pathway: curator inference (PMID:10071219)
Member: FAD-linked oxidoreductase easE, gene easE, UniProt O94206, EC 1.-.-.-
  Cofactors: FAD
  Function: FAD-linked oxidoreductase; part of the gene cluster that mediates the biosynthesis of fungal ergot alkaloid (PubMed:10071219, PubMed:14700635, PubMed:14732265, PubMed:15904941, PubMed:17308187, PubMed:17720822). DmaW catalyzes the first step of ergot alkaloid biosynthesis by condensing dimethylallyl diphosphate (DMAP) and tryptophan to form 4-dimethylallyl-L-tryptophan (PubMed:14732265). The second step is catalyzed by the methyltransferase easF that methylates 4-dimethylallyl-L-tryptophan in the presence of S-adenosyl-L-methionine, resulting in the formation of 4-dimethylallyl-L-abrine (By similarity). The catalase easC and the FAD-dependent oxidoreductase easE then transform 4-dimethylallyl-L-abrine to chanoclavine-I which is further oxidized by easD in the presence of NAD(+), resulting in the formation of chanoclavine-I aldehyde (PubMed:20118373, PubMed:21409592). Agroclavine dehydrogenase easG then mediates the conversion of chanoclavine-I aldehyde to agroclavine via a non-enzymatic adduct reaction: the substrate is an iminium intermediate that is formed spontaneously from chanoclavine-I aldehyde in the presence of glutathione (PubMed:20735127, PubMed:21494745). The presence of easA is not required to complete this reaction (PubMed:21494745). Further conversion of agroclavine to paspalic acid is a two-step process involving oxidation of agroclavine to elymoclavine and of elymoclavine to paspalic acid, the second step being performed by the elymoclavine oxidase cloA (PubMed:16538694, PubMed:17720822). Paspalic acid is then further converted to D-lysergic acid (PubMed:15904941). Ergopeptines are assembled from D-lysergic acid and three different amino acids by the D-lysergyl-peptide-synthetases composed each of a monomudular and a trimodular nonribosomal peptide synthetase subunit (PubMed:14700635, PubMed:15904941). LpsB and lpsC encode the monomodular subunits responsible for D-lysergic acid activation and incorporation into the ergopeptine backbone (PubMed:14700635). LpsA1 and A2 subunits encode the trimodular nonribosomal peptide synthetase assembling the tripeptide portion of ergopeptines (PubMed:14700635). LpsA1 is responsible for formation of the major ergopeptine, ergotamine, and lpsA2 for alpha-ergocryptine, the minor ergopeptine of the total alkaloid mixture elaborated by C.purpurea (PubMed:17560817, PubMed:19139103). D-lysergyl-tripeptides are assembled by the nonribosomal peptide synthetases and released as N-(D-lysergyl-aminoacyl)-lactams (PubMed:24361048). Cyclolization of the D-lysergyl-tripeptides is performed by the Fe(2+)/2-ketoglutarate-dependent dioxygenase easH which introduces a hydroxyl group into N-(D-lysergyl-aminoacyl)-lactam at alpha-C of the aminoacyl residue followed by spontaneous condensation with the terminal lactam carbonyl group (PubMed:24361048).
  Evidence for the pathway: experimental (PMID:20118373)
Member: 4-dimethylallyltryptophan N-methyltransferase easF, gene easF, UniProt Q5G5T6, EC 2.1.1.261
  4-(3-methylbut-2-enyl)-L-tryptophan + S-adenosyl-L-methionine = 4-(3-methylbut-2-enyl)-L-abrine + S-adenosyl-L-homocysteine + H(+) [RHEA:34435]
  Function: 4-dimethylallyltryptophan N-methyltransferase; part of the gene cluster that mediates the biosynthesis of fungal ergot alkaloid (PubMed:10071219, PubMed:14700635, PubMed:14732265, PubMed:15904941, PubMed:17308187, PubMed:17720822). DmaW catalyzes the first step of ergot alkaloid biosynthesis by condensing dimethylallyl diphosphate (DMAP) and tryptophan to form 4-dimethylallyl-L-tryptophan (PubMed:14732265). The second step is catalyzed by the methyltransferase easF that methylates 4-dimethylallyl-L-tryptophan in the presence of S-adenosyl-L-methionine, resulting in the formation of 4-dimethylallyl-L-abrine (By similarity). The catalase easC and the FAD-dependent oxidoreductase easE then transform 4-dimethylallyl-L-abrine to chanoclavine-I which is further oxidized by easD in the presence of NAD(+), resulting in the formation of chanoclavine-I aldehyde (PubMed:20118373, PubMed:21409592). Agroclavine dehydrogenase easG then mediates the conversion of chanoclavine-I aldehyde to agroclavine via a non-enzymatic adduct reaction: the substrate is an iminium intermediate that is formed spontaneously from chanoclavine-I aldehyde in the presence of glutathione (PubMed:20735127, PubMed:21494745). The presence of easA is not required to complete this reaction (PubMed:21494745). Further conversion of agroclavine to paspalic acid is a two-step process involving oxidation of agroclavine to elymoclavine and of elymoclavine to paspalic acid, the second step being performed by the elymoclavine oxidase cloA (PubMed:16538694, PubMed:17720822). Paspalic acid is then further converted to D-lysergic acid (PubMed:15904941). Ergopeptines are assembled from D-lysergic acid and three different amino acids by the D-lysergyl-peptide-synthetases composed each of a monomudular and a trimodular nonribosomal peptide synthetase subunit (PubMed:14700635, PubMed:15904941). LpsB and lpsC encode the monomodular subunits responsible for D-lysergic acid activation and incorporation into the ergopeptine backbone (PubMed:14700635). LpsA1 and A2 subunits encode the trimodular nonribosomal peptide synthetase assembling the tripeptide portion of ergopeptines (PubMed:14700635). LpsA1 is responsible for formation of the major ergopeptine, ergotamine, and lpsA2 for alpha-ergocryptine, the minor ergopeptine of the total alkaloid mixture elaborated by C.purpurea (PubMed:17560817, PubMed:19139103). D-lysergyl-tripeptides are assembled by the nonribosomal peptide synthetases and released as N-(D-lysergyl-aminoacyl)-lactams (PubMed:24361048). Cyclolization of the D-lysergyl-tripeptides is performed by the Fe(2+)/2-ketoglutarate-dependent dioxygenase easH which introduces a hydroxyl group into N-(D-lysergyl-aminoacyl)-lactam at alpha-C of the aminoacyl residue followed by spontaneous condensation with the terminal lactam carbonyl group (PubMed:24361048).
  Evidence for the pathway: curator inference (PMID:10071219)
Member: Agroclavine dehydrogenase, gene easG, UniProt P0CT21, EC 1.5.1.46
  agroclavine + NADP(+) = didehydroagroclavine + NADPH + H(+) [RHEA:34059] PMID:21494745
  Function: Agroclavine dehydrogenase; part of the gene cluster that mediates the biosynthesis of fungal ergot alkaloid (PubMed:14700635, PubMed:14732265, PubMed:15904941, PubMed:17308187, PubMed:17720822). DmaW catalyzes the first step of ergot alkaloid biosynthesis by condensing dimethylallyl diphosphate (DMAP) and tryptophan to form 4-dimethylallyl-L-tryptophan (PubMed:14732265). The second step is catalyzed by the methyltransferase easF that methylates 4-dimethylallyl-L-tryptophan in the presence of S-adenosyl-L-methionine, resulting in the formation of 4-dimethylallyl-L-abrine (By similarity). The catalase easC and the FAD-dependent oxidoreductase easE then transform 4-dimethylallyl-L-abrine to chanoclavine-I which is further oxidized by easD in the presence of NAD(+), resulting in the formation of chanoclavine-I aldehyde (PubMed:20118373, PubMed:21409592). Agroclavine dehydrogenase easG then mediates the conversion of chanoclavine-I aldehyde to agroclavine via a non-enzymatic adduct reaction: the substrate is an iminium intermediate that is formed spontaneously from chanoclavine-I aldehyde in the presence of glutathione (PubMed:20735127, PubMed:21494745). The presence of easA is not required to complete this reaction (PubMed:21494745). Further conversion of agroclavine to paspalic acid is a two-step process involving oxidation of agroclavine to elymoclavine and of elymoclavine to paspalic acid, the second step being performed by the elymoclavine oxidase cloA (PubMed:16538694, PubMed:17720822). Paspalic acid is then further converted to D-lysergic acid (PubMed:15904941). Ergopeptines are assembled from D-lysergic acid and three different amino acids by the D-lysergyl-peptide-synthetases composed each of a monomudular and a trimodular nonribosomal peptide synthetase subunit (PubMed:14700635, PubMed:15904941). LpsB and lpsC encode the monomodular subunits responsible for D-lysergic acid activation and incorporation into the ergopeptine backbone (PubMed:14700635). LpsA1 and A2 subunits encode the trimodular nonribosomal peptide synthetase assembling the tripeptide portion of ergopeptines (PubMed:14700635). LpsA1 is responsible for formation of the major ergopeptine, ergotamine, and lpsA2 for alpha-ergocryptine, the minor ergopeptine of the total alkaloid mixture elaborated by C.purpurea (PubMed:17560817, PubMed:19139103). D-lysergyl-tripeptides are assembled by the nonribosomal peptide synthetases and released as N-(D-lysergyl-aminoacyl)-lactams (PubMed:24361048). Cyclolization of the D-lysergyl-tripeptides is performed by the Fe(2+)/2-ketoglutarate-dependent dioxygenase easH which introduces a hydroxyl group into N-(D-lysergyl-aminoacyl)-lactam at alpha-C of the aminoacyl residue followed by spontaneous condensation with the terminal lactam carbonyl group (PubMed:24361048).
  Evidence for the pathway: experimental (PMID:21494745)
Member: D-lysergyl-peptide-synthetase subunit 1, gene lpsA1, UniProt O94205, EC 2.3.1.-
  Function: D-lysergyl-peptide-synthetase subunit 1; part of the gene cluster that mediates the biosynthesis of fungal ergot alkaloid (PubMed:10071219, PubMed:14700635, PubMed:14732265, PubMed:15904941, PubMed:17308187, PubMed:17720822). DmaW catalyzes the first step of ergot alkaloid biosynthesis by condensing dimethylallyl diphosphate (DMAP) and tryptophan to form 4-dimethylallyl-L-tryptophan (PubMed:14732265). The second step is catalyzed by the methyltransferase easF that methylates 4-dimethylallyl-L-tryptophan in the presence of S-adenosyl-L-methionine, resulting in the formation of 4-dimethylallyl-L-abrine (By similarity). The catalase easC and the FAD-dependent oxidoreductase easE then transform 4-dimethylallyl-L-abrine to chanoclavine-I which is further oxidized by easD in the presence of NAD(+), resulting in the formation of chanoclavine-I aldehyde (PubMed:20118373, PubMed:21409592). Agroclavine dehydrogenase easG then mediates the conversion of chanoclavine-I aldehyde to agroclavine via a non-enzymatic adduct reaction: the substrate is an iminium intermediate that is formed spontaneously from chanoclavine-I aldehyde in the presence of glutathione (PubMed:20735127, PubMed:21494745). The presence of easA is not required to complete this reaction (PubMed:21494745). Further conversion of agroclavine to paspalic acid is a two-step process involving oxidation of agroclavine to elymoclavine and of elymoclavine to paspalic acid, the second step being performed by the elymoclavine oxidase cloA (PubMed:16538694, PubMed:17720822). Paspalic acid is then further converted to D-lysergic acid (PubMed:15904941). Ergopeptines are assembled from D-lysergic acid and three different amino acids by the D-lysergyl-peptide-synthetases composed each of a monomudular and a trimodular nonribosomal peptide synthetase subunit (PubMed:14700635, PubMed:15904941). LpsB and lpsC encode the monomodular subunits responsible for D-lysergic acid activation and incorporation into the ergopeptine backbone (PubMed:14700635). LpsA1 and A2 subunits encode the trimodular nonribosomal peptide synthetase assembling the tripeptide portion of ergopeptines (PubMed:14700635). LpsA1 is responsible for formation of the major ergopeptine, ergotamine, and lpsA2 for alpha-ergocryptine, the minor ergopeptine of the total alkaloid mixture elaborated by C.purpurea (PubMed:17560817, PubMed:19139103). D-lysergyl-tripeptides are assembled by the nonribosomal peptide synthetases and released as N-(D-lysergyl-aminoacyl)-lactams (PubMed:24361048). Cyclolization of the D-lysergyl-tripeptides is performed by the Fe(2+)/2-ketoglutarate-dependent dioxygenase easH which introduces a hydroxyl group into N-(D-lysergyl-aminoacyl)-lactam at alpha-C of the aminoacyl residue followed by spontaneous condensation with the terminal lactam carbonyl group (PubMed:24361048).
  Evidence for the pathway: experimental (PMID:19139103)
Member: D-lysergyl-peptide-synthetase subunit 1, gene lpsA2, UniProt Q2PBY4, EC 2.3.1.-
  Function: D-lysergyl-peptide-synthetase subunit 1; part of the gene cluster that mediates the biosynthesis of fungal ergot alkaloid (PubMed:14700635, PubMed:14732265, PubMed:15904941, PubMed:17308187, PubMed:17720822). DmaW catalyzes the first step of ergot alkaloid biosynthesis by condensing dimethylallyl diphosphate (DMAP) and tryptophan to form 4-dimethylallyl-L-tryptophan (PubMed:14732265). The second step is catalyzed by the methyltransferase easF that methylates 4-dimethylallyl-L-tryptophan in the presence of S-adenosyl-L-methionine, resulting in the formation of 4-dimethylallyl-L-abrine (By similarity). The catalase easC and the FAD-dependent oxidoreductase easE then transform 4-dimethylallyl-L-abrine to chanoclavine-I which is further oxidized by easD in the presence of NAD(+), resulting in the formation of chanoclavine-I aldehyde (PubMed:20118373, PubMed:21409592). Agroclavine dehydrogenase easG then mediates the conversion of chanoclavine-I aldehyde to agroclavine via a non-enzymatic adduct reaction: the substrate is an iminium intermediate that is formed spontaneously from chanoclavine-I aldehyde in the presence of glutathione (PubMed:20735127, PubMed:21494745). The presence of easA is not required to complete this reaction (PubMed:21494745). Further conversion of agroclavine to paspalic acid is a two-step process involving oxidation of agroclavine to elymoclavine and of elymoclavine to paspalic acid, the second step being performed by the elymoclavine oxidase cloA (PubMed:16538694, PubMed:17720822). Paspalic acid is then further converted to D-lysergic acid (PubMed:15904941). Ergopeptines are assembled from D-lysergic acid and three different amino acids by the D-lysergyl-peptide-synthetases composed each of a monomudular and a trimodular nonribosomal peptide synthetase subunit (PubMed:14700635, PubMed:15904941). LpsB and lpsC encode the monomodular subunits responsible for D-lysergic acid activation and incorporation into the ergopeptine backbone (PubMed:14700635). LpsA1 and A2 subunits encode the trimodular nonribosomal peptide synthetase assembling the tripeptide portion of ergopeptines (PubMed:14700635). LpsA1 is responsible for formation of the major ergopeptine, ergotamine, and lpsA2 for alpha-ergocryptine, the minor ergopeptine of the total alkaloid mixture elaborated by C.purpurea (PubMed:17560817, PubMed:19139103). D-lysergyl-tripeptides are assembled by the nonribosomal peptide synthetases and released as N-(D-lysergyl-aminoacyl)-lactams (PubMed:24361048). Cyclolization of the D-lysergyl-tripeptides is performed by the Fe(2+)/2-ketoglutarate-dependent dioxygenase easH which introduces a hydroxyl group into N-(D-lysergyl-aminoacyl)-lactam at alpha-C of the aminoacyl residue followed by spontaneous condensation with the terminal lactam carbonyl group (PubMed:24361048).
  Evidence for the pathway: curator inference (PMID:15904941)
Member: D-lysergyl-peptide-synthetase subunit 2, gene lpsB, UniProt Q8J0L6, EC 2.3.1.-
  Function: D-lysergyl-peptide-synthetase subunit 2; part of the gene cluster that mediates the biosynthesis of fungal ergot alkaloid (PubMed:10071219, PubMed:14700635, PubMed:14732265, PubMed:15904941, PubMed:17308187, PubMed:17720822). DmaW catalyzes the first step of ergot alkaloid biosynthesis by condensing dimethylallyl diphosphate (DMAP) and tryptophan to form 4-dimethylallyl-L-tryptophan (PubMed:14732265). The second step is catalyzed by the methyltransferase easF that methylates 4-dimethylallyl-L-tryptophan in the presence of S-adenosyl-L-methionine, resulting in the formation of 4-dimethylallyl-L-abrine (By similarity). The catalase easC and the FAD-dependent oxidoreductase easE then transform 4-dimethylallyl-L-abrine to chanoclavine-I which is further oxidized by EasD in the presence of NAD(+), resulting in the formation of chanoclavine-I aldehyde (PubMed:20118373, PubMed:21409592). Agroclavine dehydrogenase easG then mediates the conversion of chanoclavine-I aldehyde to agroclavine via a non-enzymatic adduct reaction: the substrate is an iminium intermediate that is formed spontaneously from chanoclavine-I aldehyde in the presence of glutathione (PubMed:20735127, PubMed:21494745). The presence of easA is not required to complete this reaction (PubMed:21494745). Further conversion of agroclavine to paspalic acid is a two-step process involving oxidation of agroclavine to elymoclavine and of elymoclavine to paspalic acid, the second step being performed by the elymoclavine oxidase cloA (PubMed:16538694, PubMed:17720822). Paspalic acid is then further converted to D-lysergic acid (PubMed:15904941). Ergopeptines are assembled from D-lysergic acid and three different amino acids by the D-lysergyl-peptide-synthetases composed each of a monomudular and a trimodular nonribosomal peptide synthetase subunit (PubMed:14700635, PubMed:15904941). LpsB and lpsC encode the monomodular subunits responsible for D-lysergic acid activation and incorporation into the ergopeptine backbone (PubMed:14700635). LpsA1 and A2 subunits encode the trimodular nonribosomal peptide synthetase assembling the tripeptide portion of ergopeptines (PubMed:14700635). LpsA1 is responsible for formation of the major ergopeptine, ergotamine, and lpsA2 for alpha-ergocryptine, the minor ergopeptine of the total alkaloid mixture elaborated by C.purpurea (PubMed:17560817, PubMed:19139103). D-lysergyl-tripeptides are assembled by the nonribosomal peptide synthetases and released as N-(D-lysergyl-aminoacyl)-lactams (PubMed:24361048). Cyclolization of the D-lysergyl-tripeptides is performed by the Fe(2+)/2-ketoglutarate-dependent dioxygenase easH which introduces a hydroxyl group into N-(D-lysergyl-aminoacyl)-lactam at alpha-C of the aminoacyl residue followed by spontaneous condensation with the terminal lactam carbonyl group (PubMed:24361048).
  Evidence for the pathway: experimental (PMID:19139103)
Member: D-lysergyl-peptide-synthetase subunit 3, gene lpsC, UniProt Q2PBY5, EC 2.3.1.-
  Function: D-lysergyl-peptide-synthetase subunit 3; part of the gene cluster that mediates the biosynthesis of fungal ergot alkaloid (PubMed:14700635, PubMed:14732265, PubMed:15904941, PubMed:17308187, PubMed:17720822). DmaW catalyzes the first step of ergot alkaloid biosynthesis by condensing dimethylallyl diphosphate (DMAP) and tryptophan to form 4-dimethylallyl-L-tryptophan (PubMed:14732265). The second step is catalyzed by the methyltransferase easF that methylates 4-dimethylallyl-L-tryptophan in the presence of S-adenosyl-L-methionine, resulting in the formation of 4-dimethylallyl-L-abrine (By similarity). The catalase easC and the FAD-dependent oxidoreductase easE then transform 4-dimethylallyl-L-abrine to chanoclavine-I which is further oxidized by easD in the presence of NAD(+), resulting in the formation of chanoclavine-I aldehyde (PubMed:20118373, PubMed:21409592). Agroclavine dehydrogenase easG then mediates the conversion of chanoclavine-I aldehyde to agroclavine via a non-enzymatic adduct reaction: the substrate is an iminium intermediate that is formed spontaneously from chanoclavine-I aldehyde in the presence of glutathione (PubMed:20735127, PubMed:21494745). The presence of easA is not required to complete this reaction (PubMed:21494745). Further conversion of agroclavine to paspalic acid is a two-step process involving oxidation of agroclavine to elymoclavine and of elymoclavine to paspalic acid, the second step being performed by the elymoclavine oxidase cloA (PubMed:16538694, PubMed:17720822). Paspalic acid is then further converted to D-lysergic acid (PubMed:15904941). Ergopeptines are assembled from D-lysergic acid and three different amino acids by the D-lysergyl-peptide-synthetases composed each of a monomudular and a trimodular nonribosomal peptide synthetase subunit (PubMed:14700635, PubMed:15904941). LpsB and lpsC encode the monomodular subunits responsible for D-lysergic acid activation and incorporation into the ergopeptine backbone (PubMed:14700635). LpsA1 and A2 subunits encode the trimodular nonribosomal peptide synthetase assembling the tripeptide portion of ergopeptines (PubMed:14700635). LpsA1 is responsible for formation of the major ergopeptine, ergotamine, and lpsA2 for alpha-ergocryptine, the minor ergopeptine of the total alkaloid mixture elaborated by C.purpurea (PubMed:17560817, PubMed:19139103). D-lysergyl-tripeptides are assembled by the nonribosomal peptide synthetases and released as N-(D-lysergyl-aminoacyl)-lactams (PubMed:24361048). Cyclolization of the D-lysergyl-tripeptides is performed by the Fe(2+)/2-ketoglutarate-dependent dioxygenase easH which introduces a hydroxyl group into N-(D-lysergyl-aminoacyl)-lactam at alpha-C of the aminoacyl residue followed by spontaneous condensation with the terminal lactam carbonyl group (PubMed:24361048).
  Evidence for the pathway: experimental (PMID:19139103)

Pathway: ergot alkaloid biosynthesis (alkaloid biosynthesis) in Claviceps purpurea (Ergot fungus) (Sphacelia segetum).
